Virion - Adenovirus - Homo sapiens (human)
KEGG pathway hsa03267
Organism: Homo sapiens (human) (Eukaryotes > Animals > Mammals > Primates)
Class: Genetic Information Processing > Information processing in viruses

## Genes
* CXADR (1525): CXADR cell adhesion molecule [K06788]
* CD46 (4179): CD46 molecule [K04007]
* CD80 (941): CD80 molecule [K05412]
* CD86 (942): CD86 molecule [K05413]
